Reaction: 1,2-Diacyl-sn-glycerol(16:0/14:0) (MNXM1091510) + Phosphatidylcholine(18:2(9Z,12Z)/16:0) (MNXM1093779) = 1-18:2(9Z,12Z)-2-lysophosphatidylcholine (MNXM1091653) + Triacylglycerol (16:0/14:0/16:0) (MNXM1094172)
Not balanced or not checked.
Compounds:
- 1,2-Diacyl-sn-glycerol(16:0/14:0) (MNXM1091510; biggM:12dgr160140)
- Phosphatidylcholine(18:2(9Z,12Z)/16:0) (MNXM1093779; biggM:pc182n6160)
- 1-18:2(9Z,12Z)-2-lysophosphatidylcholine (MNXM1091653; biggM:1agpc182)
- Triacylglycerol (16:0/14:0/16:0) (MNXM1094172; biggM:tag160140160)

The same reaction in each source database:
- BiGG: 1-18:2(9Z,12Z)-2-lysophosphatidylcholine + Triacylglycerol (16:0/14:0/16:0) = 1,2-Diacyl-sn-glycerol(16:0/14:0) + Phosphatidylcholine(18:2(9Z,12Z)/16:0)

Names: Phospholipid: diacylglycerol acyltransferase (16:0/14:0/16:0)

Source identifiers: BiGG PLDAGAT_PALM_MYRS_PALM_PC_8_c
MetaNetX MNXR162035
